MNXR162554: R hydroxy acyl CoA thioesterase C70

Reaction: 3 hydroxyheptanoic acid (MNXM1092445) + CoA (MNXM727276) = 3 Hydroxyheptanoyl CoA (MNXM1092446) + H2O (WATER)
Not balanced or not checked.
Compounds:
- 3 hydroxyheptanoic acid (MNXM1092445; biggM:R_3hhpa)
- CoA (MNXM727276; chebi:57287), C21H32N7O16P3S, charge -4, SMILES CC(C)(COP(=O)([O-])OP(=O)([O-])OC[C@H]1O[C@@H](N2C=NC3=C2N=CN=C3N)[C@H](O)[C@@H]1OP(=O)([O-])[O-])[C@@H](O)C(=O)NCCC(=O)NCCS
- 3 Hydroxyheptanoyl CoA (MNXM1092446; biggM:R_3hhpcoa)
- H2O (WATER; mnx:WATER), H2O, charge 0, SMILES [H]O[H]

The same reaction in each source database:
- BiGG RHACOAE70 (R hydroxy acyl CoA thioesterase C70): Coenzyme A + H+ + 3 hydroxyheptanoic acid = H2O H2O + 3 Hydroxyheptanoyl CoA
